Six transmembrane epithelial antigen of the prostate 2 (gene STEAP2, UniProt A0JNK9, BMDBP02115)

Organism: Bos taurus
Type: enzyme
General function: Involved in electron carrier activity

Associated metabolites
FAD